MNXR132269: subtilisin

Reaction: Benzyloxycarbonyl-Val-Leu + 4-nitroaniline = Benzyloxycarbonyl-Val-Leu-p-nitroanilide + H2O
Not balanced or not checked.
EC numbers: 3.4.21.62 (subtilisin)

The same reaction in each source database:
- SABIO-RK 13718: H2O + Benzyloxycarbonyl-Val-Leu-p-nitroanilide = 4-Nitroaniline + Benzyloxycarbonyl-Val-Leu
